MNXR96596: Choline phosphotransferase (C16:0, C18:2)

Reaction: CDP-choline (MNXM1103046) + Diacylglycerol (homo sapiens, C16:0, C18:2) (MNXM145895) = CMP (MNXM1103302) + Phosphatidylcholine (homo sapiens, C16:0, C18:2) (MNXM147267)
Not balanced or not checked.

The same reaction in each source database:
- BiGG CEPTC_16_0_18_2 (Choline phosphotransferase (C16:0, C18:2)): CMP C9H12N3O8P + H+ + Phosphatidylcholine (homo sapiens, C16:0, C18:2) = CDPcholine C14H25N4O11P2 + Diacylglycerol (homo sapiens, C16:0, C18:2)
